EC 1.1.3.4: glucose oxidase (BRENDA) (part 7 of 13)

Function:
- 424 is a key position for enzyme activity of the immobilized enzyme on electrode surfaces, overview; Penicillium amagasakiense [Suraniti 2013]
- a stable secondary conformation with some degree of freedom at the active sites is essential for the bioelectrocatalytic activity of GOx; Aspergillus niger [Mecheri 2015]
- enzyme denaturing process analysis by molecular dynamics simulations, overview; Penicillium amagasakiense [Todde 2014]
- identification and analysis of structural motifs of the protein which are critical for its stability; Aspergillus niger [Marin-Navarro 2015]
- narrow binding pocket of glucose oxidase; Aspergillus niger [Vuong 2016]
- enzyme structure and structure-activity relationship analysis and molecular dynamic simulations, detailed overview. Active-site residues of pen-GOx are two histidines, His520 and His563, which act as general base and general acid in the reductive half-reaction and the oxidative half-reaction, respectively; Penicillium amagasakiense [Janati-Fard 2016]
- evolution (glucose oxidase (GO) belongs to the auxiliary activity family AA3_2); Aspergillus niger [Vuong 2016]
- malfunction (comparison of the substrate profile and H2O2 inactivation of the wild-type glucose oxidase, EC 1.1.3.4, and the Y300A mutant variant of GOOX, the mutant shows a comparatively broad substrate range along with reduced substrate inhibition compared to glucose oxidase, overview); Aspergillus niger [Vuong 2016]
- malfunction (enzyme mutant M12 GOx (N2Y/K13E/T30V/I94V/K152R) shows a 3fold higher activity compared to the wild type at 5 mM glucose and two times higher activity at 200 mM glucose); Aspergillus niger [Kovacevic 2014]
- physiological function (caterpillar labial salivary enzyme glucose oxidase plays an important role in plant-insect interactions by suppressing the caterpillar-induced nicotine production in tobacco plants); Helicoverpa armigera [Tang 2012]
- physiological function (glucose oxidase (GOx) addition induces the expression and enzymatic activity of manganese peroxidase (MnP) and lignin peroxidase (LiP) from Phanerochaete chrysosporium strain ATCC 24725 cultures. Daily supplementation with GOx-glucose as compared with control cultures causes a remarkable increase in stability of MnP productivity in fungi cultures. Neither H2O2 nor gluconic acid produced by GOx is responsible for improvement of peroxidase activity in nitrogen-limited cultures. GOx increases MnP and LiP activity in the presence of manganese ions); Aspergillus niger [Ansari 2016]
- physiological function (glucose oxidase facilitates osteogenic differentiation and mineralization of embryonic stem cells through the activation of nuclear factor (erythroid-derived 2)-like 2, Nrf2, and ERK signal transduction pathways. Glucose oxidase treatment at relatively low concentrations does not change the viability of embryonic stem cells, whereas it enhances osteogenic differentiation and mineralization in the cells. The enzyme induces heme oxygenase-1 and Nrf2 expression via production of H2O2. Glucose oxidase-mediated acceleration of Runx2 expression and mineralization is inhibited either by Nrf2 knockdown or by treating with 5 lM PD98059, an inhibitor of phospho-extracellular signal-regulated kinase (p-ERK). The glucose oxidase-stimulated mineralization is also suppressed by treating the cells with reduced glutathione or catalase, but not by superoxide dismutase or N-acetylcysteine. Viability of the stem cells is not changed by treatment with glucose oxidase within the ranges from 1-10 mU/ml, while it is reduced significantly by adding 20 mU/ml glucose oxidase into the cultures); Aspergillus niger [Sim 2016]
- physiological function (glucose oxidase from Aspergillus niger shows anti-bacterial activity, but no fungicidal effects); Aspergillus niger [Zia 2013]
- physiological function (glucose oxidase from Penicillium notatum shows no fungicidal effects); Penicillium chrysogenum [Zia 2013]
- physiological function (hydrogen peroxide generated by GOX action has anti-microbial effect); Aspergillus niger [Marin-Navarro 2015]

Expression:
- up-regulated (GOX protein expression levels and GOX enzymatic activities increase with dietary glucose); Helicoverpa armigera [Tang 2012]
- up-regulated (transcript level of GOX increases with dietary carbohydrate levels, regardless of protein concentrations. GOX enzymatic activity increases with increasing dietary carbohydrates when caterpillars are fed protein-rich diets, but not when caterpillars are fed protein-poor diets, transcript levels increase over 2fold when caterpillars are fed carbohydrate-rich diets); Spodoptera exigua [Afshar 2010]

Localisation:
- peroxisome-like structure; Phanerodontia chrysosporium [Kelley 1988]
- chitosome; Mucor circinelloides [Moreno-Jimenez 2008]
- cytoplasm (12% of glucose oxidase activity in the stationary phase and 16% of glucose oxidase activity in the mid-exponential phase is localised in the cytoplasm); Aspergillus niger [Johnstone-Robertson 2008]
- cytoplasm (22% of glucose oxidase activity in the stationary phase and 35% of glucose oxidase activity in the mid-exponential phase is localised in the cytoplasm); Penicillium canescens [Johnstone-Robertson 2008]
- extracellular; Penicillium chrysogenum, Talaromyces purpureogenus, Penicillium janthinellum, Penicillium amagasakiense, Talaromyces funiculosus, Penicillium adametzii, Aspergillus niger, Sporidiobolus salmonicolor, Goffeauzyma gastrica, Leucosporidium creatinivorum, Goffeauzyma gilvescens, Cystobasidium laryngis [Eriksson 1987, Semashko 2003, Eryomin 2006, Semashko 2013, Ansari 2016, Zia 2013, Balistreri 2016, Meng 2014, Sattari 2013, Yuivar 2017]
- extracellular (38% of glucose oxidase activity in the stationary phase and 46% of glucose oxidase activity in the mid-exponential phase is localised in the extracellular fluid); Aspergillus niger [Johnstone-Robertson 2008]
- extracellular (59% of glucose oxidase activity in the stationary phase and 30% of glucose oxidase activity in the mid-exponential phase is localised in the extracellular fluid); Penicillium canescens [Johnstone-Robertson 2008]
- extracellular (isozyme 2); Penicillium sp. [Simpson 2007]
- intracellular; Aspergillus niger [Eriksson 1987, Ferreira 2005]
- intracellular (isozyme 1); Penicillium sp. [Simpson 2007]
- membrane (10% of glucose oxidase activity in the stationary phase and 18% of glucose oxidase activity in the mid-exponential phase is localised in the membrane); Penicillium canescens [Johnstone-Robertson 2008]
- membrane (34% of glucose oxidase activity in the stationary phase and 26% of glucose oxidase activity in the mid-exponential phase is localised in the membrane); Aspergillus niger [Johnstone-Robertson 2008]
- periplasmic space; Phanerodontia chrysosporium, Pleurotus ostreatus [Kelley 1988, Shin 1993]
- peroxisome; Aspergillus niger [VanDijken 1980]
- soluble; Streptomyces coelicolor, Aspergillus niger [van Bloois 2009, Forneris 2008, Cao 2012, Seehuber 2013]
- vesicle; Mucor circinelloides, Fusarium oxysporum f. sp. lycopersici [Moreno-Jimenez 2008, Macias-Sanchez 2011]

Source tissue:
- activity of wild-type and mutant M12 GOx during fermentation, overview; Aspergillus niger [Kovacevic 2014]
- poor growth of the organism in medium containing glucose as sole carbon source, in this culture gluconate accumulates; Penicillium expansum [Kim 2005]
- transcript levels of HaGox in larval labial salivary glands are significantly higher than those in midgut and hemolymph, respectively, and those of caterpillars reared on tobacco; Helicoverpa armigera [Tang 2012]
- commercial preparation; unidentified, Aspergillus niger, Penicillium amagasakiense, Penicillium chrysogenum [Woodward 1985, Kunst 1984, Alberti 1982, Solomon 1981, Nakamura 1976, Tsuge 1975, Constantinides 1973, Yoshimura 1971, Kalisz 1990, Bright 1969, Voet 1984, Huwel 1997, Akhtar 2002, Jan 2006, Li 2008, Burchardt 2008, Chen 2008, Kumar 2008, Cao 2012, Kagan 2013, Seehuber 2013, Zhang 2011, Mecheri 2015, Ansari 2016, Halalipour 2017]
- commercial preparation; further papers [Balistreri 2016, Sim 2016]
- commercial preparation (type VII); Aspergillus niger [Ritter 2013]
- culture condition:glucose-grown cell; Aspergillus niger, Penicillium canescens [Johnstone-Robertson 2008]
- culture medium; Penicillium amagasakiense, Penicillium chrysogenum, Talaromyces purpureogenus, Talaromyces stipitatus, Penicillium sp. [Yoshimura 1971, Nakamatsu 1975]
- hemolymph; Helicoverpa armigera [Tang 2012]
- honey (northeastern fall-flower); cellular organism [Schepartz 1964]
- labial gland; Spodoptera exigua [Afshar 2010]
- labial salivary gland; Helicoverpa armigera [Hu 2008, Tang 2012]
- larva; Spodoptera exigua, Helicoverpa armigera [Afshar 2010, Tang 2012]
- midgut; Helicoverpa armigera [Tang 2012]
- mycelium; Phanerodontia chrysosporium, Aspergillus niger, Penicillium chrysogenum [Kelley 1988, Kelley 1986, Pazur 1966, Bhatti 2006, Wong 2008, Bankar 2009, Bhatti 2009, Zia 2013]
- thymocyte; Mus musculus [Oh 2008]

Post-translational modification:
- endo-beta-N-acetylglucosaminidase from Flavobacterium sp. releases about 30% of the N-linked sugar chains from the enzyme; Aspergillus niger [Takegawa 1989]
- glycoprotein; Aspergillus niger, Penicillium chrysogenum, Penicillium amagasakiense, Aspergillus tubingensis [Eriksson 1987, Pazur 1966, Hecht 1993a, Courjean 2011, Hendle 1992, Zia 2013, Meng 2014, Marin-Navarro 2015, Mano 2019, Kriaa 2020a, Gau 2018]
- glycoprotein (GOD-His6 expressed in wild-type strain of Saccharomyces cerevisiae is hyperglycosylated, GOD-His6 expressed in pmr1DELTA strain of Saccharomyces cerevisiae is not hyperglycosylated. The catalytic efficiency and physical properties of pmr1DELTA mutant-derived GOD-His6 are very similar to those of natural GOD); Aspergillus niger [Ko 2002]
- glycoprotein (N- and O-linked sugar chains, the enzyme contains 15.2% carbohydrates); Aspergillus niger [Takegawa 1989]
- glycoprotein (approx. 95% of the carbohydrate moiety is cleaved from the protein by incubation of glucose oxidase with endoglycosidase H and alpha-mannosidase. Cleavage of the carbohydrate moiety effects a 23-30% decrease in the molecular weight and a reduction in the number of isoforms of glucose oxidase. No significant changes were observed in the circular dichroism spectra of the deglyeosylated enzyme. Other properties, such as thermal stability, pH and temperature optima of glucose oxidase activity and substrate specificity are not affected. However, removal of the carbohydrate moiety marginally affect the kinetics of glucose oxidation and stability at low pH. From these results it appears that the carbohydrate chain of glucose oxidase does not contribute significantly to the structure, stability and activity of glucose oxidase); Aspergillus niger [Kalisz 1991]
- glycoprotein (carbohydrate content between 10.7 and 16.5%, major component: mannose); Aspergillus niger, Penicillium amagasakiense [Hayashi 1976]
- glycoprotein (eight potential N-glycosylation at N43, N89, N161, N168, N258, N355, N388, and N473); Aspergillus niger [Mano 2019]
- glycoprotein (most of the carbohydrate moieties contain mannose); Aspergillus niger [Sattari 2013]
- glycoprotein (native enzyme contains 12% carbohydrate by weight, main component: mannose, the carbohydrate moiety plays a role in increasing the stability of the protein moiety, but does not directly participate in the catalytic activity, in the immunological reactivity, or in maintaining the conformation of the enzyme protein, periodate treatment decreases the carbohydrate content to about 40% of its original value); Aspergillus niger [Nakamura 1976]
- glycoprotein (no significant differences in catalytic properties of glyco- and aglyco-GOD); Penicillium amagasakiense [Kim 1991]
- glycoprotein (the enzyme binds to concanavalin A forming insoluble complexes, overview); Aspergillus niger [Jan 2006]
- glycoprotein (the enzyme consists of 13% carbohydrate comprising 95 residues of mannose, 12 residues of glucosamine and 5 residues of galactose per molecule of enzyme, six N-glycosylation sites estimated for the dimer); Penicillium amagasakiense [Kalisz 1997]
- glycoprotein (the enzyme contains 74% protein, 16.4% neutral sugar and 2.4% amino sugar, major component: mannose); Aspergillus niger [Tsuge 1975]
- glycoprotein (the enzyme has four N-glycosylation sites at positions ASN93, ASN165, ASN357, and ASN392, respectively. Three different sugars are bound at these positions: N-acetyl-D-glucosamine, beta-D-mannose, and alpha-D-mannose); Penicillium amagasakiense [Todde 2014]
- glycoprotein (the enzyme is around 15% glycosylated with mostly mannose-type glycosylation); Aspergillus niger [Kovacevic 2014]
- glycoprotein (the recombinant enzyme from Pichia pastoris is higher glycosylated, 17%, compared to the native enzyme, 14%); Talaromyces variabilis [Crognale 2006]
- glycoprotein 13 putative N-glycosylation sites; Cladosporium neopsychrotolerans [Ge 2020]
- no glycoprotein; Phanerodontia chrysosporium [Kelley 1988, Kelley 1986]
- no glycoprotein (recombinant enzyme is nonglycosylated); Penicillium amagasakiense [Witt 1998]

Variants:
- PEGylation of GOx provides stability against denaturation or hydrolytic cleavage, glycosylation site-targeted PEGylation of glucose oxidase retains native enzymatic activity, bioconjugate's potential of the enzyme in an optical biosensing assay, overview. The bioconjugate is entrapped within a poly(2-hydroxyethyl methacrylate) hydrogel containing an oxygen-sensitive phosphor, and the construct is shown to respond approximately linearly over the physiologically-relevant glucose range, overview; Aspergillus niger [Ritter 2013]
- construction of a Penicillium funiculosum highly active strain 46.1 from parental strain BIM F-15 as a producer of extracellular GOx by induced mutagenesis technique. The GOx from Penicillium funiculosum strain 46.1 differs from GOx purified from the parent strain BIM F-15 by reduced Michaelis constant, higher efficiency of glucose oxidation, pH dependence, and thermal stability, but it has similar thermal optimum. The enzyme-encoding gene has no special mutation; Talaromyces funiculosus [Semashko 2013]
- construction of a nanodevice coupled with an integrated real-time detection system for evaluation of the function of biomolecules in biological processes, and enzymatic reaction kinetics occurring at the confined space or interface. A nanochannel-enzyme system in which the enzymatic reaction is coupled with an electrochemical method is constructed. The model system is established by covalently linking glucose oxidase (GOD) onto the inner wall of the nanochannels of the porous anodic alumina (PAA)membrane. For enzyme assembling, the PAA membranes are first treated with silane to form epoxy groups modified inner surface of PAA nanochannels. Then GOD is assembled onto the membrane and the inner wall of the nanochannels through a ring-opening reaction. An gold disc is attached at the end of the nanochannel of the PAA membrane as the working electrode for detection of H2O2 product of enzymatic reaction. The effects of ionic strength, amount of immobilized enzyme and pore diameter of the nanochannels on the enzymatic reaction kinetics are analysed, method evaluation, overview; Aspergillus niger [Yu 2014]
- construction of enzyme mutant B11 with a C-terminal fusion with Saccharomyces cerevisiae Aga2 protein, the fusion proteins display on the surface of yeast EBY100 cells and show 2fold increased activity compared to the wild-type enzyme at pH 5.5 Aga2-GOx fusion proteins in the yeast cell wall can also be used as immobilized catalysts for the production of gluconic acid. The yeast surface display is developed for the directed evolution of antibodies in Saccharomyces cerevisiae, and involves the fusion of antibody variable domains to Aga2p, the adhesion subunit of the yeast agglutinin protein. Aga2p binds via disulfide bonds to the membrane protein Aga1p, which is embedded in the membrane via a glycosylphosphatidylinositol (GPI) anchor. The Aga2-antibody fusion gene is cloned in the vector pCTCON, whereas the Aga1p gene is integrated into the yeast genome, but both are under the control of galactose-inducible promoters. The surface display system is used for the directed evolution of horseradish peroxidase and expression of GOx for applications in biofuel cells. The kcat of the wild-type and B11 fusion enzymes are 1.65fold and 1.30fold lower than of the non-fusion enzymes, respectively, and the Km values of the wild-type and B11 fusion enzymes are 1.52fold and 1.74fold higher than of the non-fusion enzymes, respectively; Aspergillus niger [Blazic 2013]
- engineering of glucose oxidase by site-specific attachment of a maleimide-modified gold nanoparticle to the enzyme for enabling direct electrical communication between the conjugated enzyme and an electrode required for using the enzyme as biosensor, evaluation, overview; Aspergillus niger [Holland 2011]
- enzyme adsorption on different particles with homogeneous or nanostructured surfaces and coated with different compounds, i.e. 11-amino-1-undecanethiol, 12-mercaptododecanoic acid, 1-dodecanethiol, and 11-(1H-pyrol-11-(1H-pyrol-1-yl)undecane-1-thiol), only 9% of the activity of the native protein is preserved on 11-(1H-pyrol-11-(1H-pyrol-1-yl)undecane-1-thiol), but the substrate affinity of the adsorbed GOx is best on 11-(1H-pyrol-11-(1H-pyrol-1-yl)undecane-1-thiol) where its catalytic activity is worst, secondary structure of thhe enzyme is altered compared to enzyme in solution, overview; Aspergillus niger [Seehuber 2013]
- for use on electrode surfaces, the key amino acid at the entrance of the active site of glucose oxidase from Penicilium amagasakiense, Lys424, Gln75, Gln184, and Gly423, are redesign by nonactive site mutations, leading to enzymatic anodes with 2.4fold higher current densities, making the biosensor more effective. 424 is the key position; Penicillium amagasakiense [Suraniti 2013]
- glucose oxidase is chemically modified to increase the stability of GOx using N-(3-dimethylaminopropyl)-N'-ethylcarbodiimide hydrochloride and sodium benzoate or aniline. The modification forms an amide bond between benzoate and lysines or aniline with glutamate and aspartate residues. The labeling of primary amines (lysines and the N-terminus) by benzoate is measured through a trinitrobenzene sulfonic acid (TNBS) assay; Aspergillus niger [Halalipour 2017]
- glucose oxidase is immobilized on mesoporous SBA-15 silica and two mesocellular foams (MCF) characterized by similar surface area and pore volumes but different pore/cell dimensions, covalent grafting of the enzyme through amide bonds, overview. The immobilized protein activity is significantly higher for the mesocellular foam with both cells and windows size larger than the enzyme dimensions. Enzyme GOx exhibits higher thermal stability when immobilized on the mesocellular foam compared to thefree enzyme; Aspergillus niger [Balistreri 2016]

References:
[Kelley 1988] Kelley, R.L.; Reddy, C.A. Glucose oxidase of Phanerochaete chrysosporium (1988), Methods Enzymol., 161, 307-316.
[Kelley 1986] Kelley, R.L.; Reddy, C.A. Purification and characterization of glucose oxidase from ligninolytic cultures of Phanerochaete chrysosporium (1986), J. Bacteriol., 166, 269-274.
[Takegawa 1989] Takegawa, K.; Fujiwara, K.; Iwahara, S.; Yamamoto, K.; Tochikura, T. Effect of deglycosylation of N-linked sugar chains on glucose oxidase from Aspergillus niger (1989), Biochem. Cell Biol., 67, 460-464.
[Eriksson 1987] Eriksson, K.O.; Kourteva, I.; Yao, K.; Liao, J.L.; Kilar, F.; Hjerten, S. Application of high-performance chromatographic and electrophoretic methods to the purification and characterization of glucose oxidase and catalase from Penicillium chrysogenum (1987), J. Chromatogr., 397, 239-249.
[Woodward 1985] Woodward, J.; Wagner, M.; Lennon, K.W.; Zanin, G.; Scott, M. Coupling of glucose oxidase and Fenton's reaction for a simple and inexpensive assay of beta-glucosidase (1985), Enzyme Microb. Technol., 7, 449-453.
[Kunst 1984] Kunst, A.; Draeger, B.; Ziegenhorn, J. Colorimetric methods with glucose oxidase and peroxidase (1984), Methods Enzym. Anal. , 3rd Ed. (Bergmeyer, H. U. , ed. ), 6, 178-185.
[Alberti 1982] Alberti, B.N.; Klibanov, A.M. Preparative production of hydroquinone from benzoquinone catalysed by immobilized D-glucose oxidase (1982), Enzyme Microb. Technol., 4, 47-49.
[Solomon 1981] Solomon, B.; Lotan, N.; Katchalski-Katzir, E. Interaction of glucose oxidase with blue dextran (1981), J. Chromatogr., 215, 121-129.
[Nakamura 1976] Nakamura, S.; Hayashi, S.; Koga, K. Effect of periodate oxidation on the structure and properties of glucose oxidase (1976), Biochim. Biophys. Acta, 445, 294-308.
[Tsuge 1975] Tsuge, H.; Natsuaki, O.; Ohashi, K. Purification, properties, and molecular features of glucose oxidase from Aspergillus niger (1975), J. Biochem., 78, 835-843.
[Constantinides 1973] Constantinides, A.; Vieth, W.R.; Fernandes, P.M. Characterization of glucose oxidase immobilized on collagen (1973), Mol. Cell. Biochem., 1, 127-133.
[Pazur 1966] Pazur, J.H. Glucose oxidase from Aspergillus niger (1966), Methods Enzymol., 9, 82-87.
[Yoshimura 1971] Yoshimura, T.; Isemura, T. Subunit structure of glucose oxidase from Penicillium amagasakiense (1971), J. Biochem., 69, 839-846.
[VanDijken 1980] VanDijken, J.P.; Veenhuis, M. Cytochemical localization of glucose oxidase in peroxisomes of Aspergillus niger (1980), Eur. J. Appl. Microbiol. Biotechnol., 9, 275-283.
[Nakamatsu 1975] Nakamatsu, T.; Akamatsu, T.; Miyajima, R.; Shio, I. Microbial production of glucose oxidase (1975), Agric. Biol. Chem., 39, 1803-1811.
[Hayashi 1976] Hayashi, S.; Nakamura, S. Comparison of fungal glucose oxidases. Chemical, physicochemical and immunological studies (1976), Biochim. Biophys. Acta, 438, 37-48.
[Kalisz 1990] Kalisz, H.M.; Hecht, H.J.; Schomburg, D.; Schmid, R.D. Crystallization and preliminary X-ray diffraction studies of a deglycosylated glucose oxidase from Aspergillus niger (1990), J. Mol. Biol., 213, 207-209.
[Schepartz 1964] Schepartz, A.I.; Subers, M.H. Glucose oxidase of honey. I. Purification and some general properties of the enzyme (1964), Biochim. Biophys. Acta, 85, 228-237.
[Bright 1969] Bright, H.J.; Appleby, M. The pH dependence of the individual steps in the glucose oxidase reaction (1969), J. Biol. Chem., 244, 3625-3634.
[Voet 1984] Voet, J.G.; Andersen, E.C. Electrostatic control of enzyme reactions: the mechanism of inhibition of glucose oxidase by putrescine (1984), Arch. Biochem. Biophys., 233, 88-92.
[Kim 1991] Kim, J.M.; Schmid, R.D. Comparison of Penicillium amagasakiense glucose oxidase purified as glyco- and aglyco-proteins (1991), FEMS Microbiol. Lett., 78, 221-226.
[Hecht 1993a] Hecht, H.J.; Kalisz, H.M.; Hendle, J.; Schmid, R.D.; Schomburg, D. Crystal structure of glucose oxidase from Aspergillus niger refined at 2.3 A resolution (1993), J. Mol. Biol., 229, 153-172.
[Shin 1993] Shin, K.S.; Youn, H.D.; Han, Y.H.; Kang, S.O.; Hah, Y.C. Purification and characterization of D-glucose oxidase from white-rot fungus Pleurotus ostreatus (1993), Eur. J. Biochem., 215, 747-752.
[Kalisz 1997] Kalisz, H.M.; Hendle, J.; Schmid, R.D. Structural and biochemical properties of glycosylated and deglycosylated glucose oxidase from Penicillium amagasakiense (1997), Appl. Microbiol. Biotechnol., 47, 502-507.
[Huwel 1997] Huwel, S.; Haalck, L.; Conrath, N.; Spener, F. Maltose phosphorylase from Lactobacillus brevis: purification, characterization, and application in a biosensor for ortho-phosphate (1997), Enzyme Microb. Technol., 21, 413-420.
[Witt 1998] Witt, S.; Singh, M.; Kalisz, H.M. Structural and kinetic properties of nonglycosylated recombinant Penicillium amagasakiense glucose oxidase expressed in Escherichia coli (1998), Appl. Environ. Microbiol., 64, 1405-1411.
[Akhtar 2002] Akhtar, M.S.; Ahmad, A.; Bhakuni, V. Divalent cation induced changes in structural properties of the dimeric enzyme glucose oxidase: dual effect of dimer stabilization and dissociation with loss of cooperative interactions in enzyme monomer (2002), Biochemistry, 41, 7142-7149.
[Semashko 2003] Semashko, T.V.; Mikhailova, R.V.; Eremin, A.N. Extracellular glucose oxidase of Penicillium funiculosum 46.1 (2003), Appl. Biochem. Microbiol., 39, 368-374.
[Ko 2002] Ko, J.H.; Hahm, M.S.; Kang, H.A.; Nam, S.W.; Chung, B.H. Secretory expression and purification of Aspergillus niger glucose oxidase in Saccharomyces cerevisiae mutant deficient in PMR1 gene (2002), Protein Expr. Purif., 25, 488-493.
[Eryomin 2006] Eryomin, A.N.; Makarenko, M.V.; Zhukovskaya, L.A.; Mikhailova, R.V. Isolation and characterization of extracellular glucose oxidase from Penicillium adametzii LF F-2044.1 (2006), Appl. Biochem. Microbiol., 42, 304-311.
[Ferreira 2005] Ferreira, L.F.; Taqueda, M.E.; Converti, A.; Vitolo, M.; Pessoa, A. Purification of glucose oxidase from Aspergillus niger by liquid-liquid cationic reversed micelles extraction (2005), Biotechnol. Prog., 21, 868-874.
[Bhatti 2006] Bhatti, H.N.; Madeeha, M.; Asgher, M.; Batool, N. Purification and thermodynamic characterization of glucose oxidase from a newly isolated strain of Aspergillus niger (2006), Can. J. Microbiol., 52, 519-524.
[Crognale 2006] Crognale, S.; Pulci, V.; Brozzoli, V.; Petruccioli, M.; Federici, F. Expression of Penicillium variabile P16 glucose oxidase gene in Pichia pastoris and characterization of the recombinant enzyme (2006), Enzyme Microb. Technol., 39, 1230-1235.
[Kim 2005] Kim, H.; Kimura, S.; Ohno, N.; Okadome, M.; Takahashi, H.; Amachi, S.; Shinoyama, H.; Fujii, T. Purification of glucose oxidase and catalase produced by the apple blue mold, Penicillium expansum O-385-10, and their characteristics including the browning of apple fruit (2005), Jpn. J. Food Microbiol., 22, 10-16.
[Simpson 2007] Simpson, C.; Jordaan, J.; Gardiner, N.S.; Whiteley, C. Isolation, purification and characterization of a novel glucose oxidase from Penicillium sp. CBS 120262 optimally active at neutral pH (2007), Protein Expr. Purif., 51, 260-266.
[Jan 2006] Jan, U.; Khan, A.A.; Husain, Q. A study on the comparative stability of insoluble complexes of glucose oxidase obtained with concanavalin A and specific polyclonal antibodies (2006), World J. Microbiol. Biotechnol., 22, 1033-1039.
[Li 2008] Li, J.; Yu, J. Fabrication of Prussian Blue modified ultramicroelectrode for GOD imaging using scanning electrochemical microscopy (2008), Bioelectrochemistry, 72, 102-106.
[Burchardt 2008] Burchardt, M.; Wittstock, G. Kinetic studies of glucose oxidase in polyelectrolyte multilayer films by means of scanning electrochemical microscopy (SECM) (2008), Bioelectrochemistry, 72, 66-76.
[Chen 2008] Chen, S.; Chen, W.; Xue, G. Electrogeneration of polypyrrole/alginate films for immobilization of glucose oxidase (2008), Macromol. Biosci., 8, 478-483.
[Kumar 2008] Kumar, J.; DSouza, S.F. Preparation of PVA membrane for immobilization of GOD for glucose biosensor (2008), Talanta, 75, 183-188.
[Wong 2008] Wong, C.M.; Wong, K.H.; Chen, X.D. Glucose oxidase: natural occurrence, function, properties and industrial applications (2008), Appl. Microbiol. Biotechnol., 78, 927-938.
[van Bloois 2009] van Bloois, E.; Winter, R.T.; Janssen, D.B.; Fraaije, M.W. Export of functional Streptomyces coelicolor alditol oxidase to the periplasm or cell surface of Escherichia coli and its application in whole-cell biocatalysis (2009), Appl. Microbiol. Biotechnol., 83, 679-687.
[Hu 2008] Hu, Y.H.; Leung, D.W.; Kang, L.; Wang, C.Z. Diet factors responsible for the change of the glucose oxidase activity in labial salivary glands of Helicoverpa armigera (2008), Arch. Insect Biochem. Physiol., 68, 113-121.
[Forneris 2008] Forneris, F.; Heuts, D.; Delvecchio, M.; Rovida, S.; Fraaije, M.; Mattevi, A. Structural analysis of the catalytic mechanism and stereoselectivity in Streptomyces coelicolor alditol oxidase (2008), Biochemistry, 47, 978-985.
[Bankar 2009] Bankar, S.B.; Bule, M.V.; Singhal, R.S.; Ananthanarayan, L. Glucose oxidase - an overview (2009), Biotechnol. Adv., 27, 489-501.
[Johnstone-Robertson 2008] Johnstone-Robertson, M.; Clarke, K.; Harrison, S. Characterization of the distribution of glucose oxidase in Penicillium sp. CBS 120262 and Aspergillus niger NRRL-3 cultures and its effect on integrated product recovery (2008), Biotechnol. Bioeng., 99, 910-918.
[Oh 2008] Oh, P.; Lim, K. Protective activity of 30 kDa phytoglycoprotein from glucose/glucose oxidase-induced cell death in primary cultured mouse thymocytes (2008), Environ. Toxicol. Pharmacol., 25, 114-120.
[Moreno-Jimenez 2008] Moreno-Jimenez, R.; Garcia-Soto, J.; Martinez-Cadena, G. Small GTP-binding proteins are associated with chitosomes and vesicles carrying glucose oxidase from Mucor circinelloides (2008), Microbiology, 154, 842-851.
[Macias-Sanchez 2011] Macias-Sanchez, K.; Garcia-Soto, J.; Lopez-Ramirez, A.; Martinez-Cadena, G. Rho1 and other GTP-binding proteins are associated with vesicles carrying glucose oxidase activity from Fusarium oxysporum f. sp. lycopersici (2011), Antonie van Leeuwenhoek, 99, 671-680.
[Bhatti 2009] Bhatti, H.; Saleem, N. Characterization of glucose oxidase from Penicillium notatum (2009), Food Technol. Biotechnol., 47, 331-335.
[Courjean 2011] Courjean, O.; Mano, N. Recombinant glucose oxidase from Penicillium amagasakiense for efficient bioelectrochemical applications in physiological conditions (2011), J. Biotechnol., 151, 122-129.
[Afshar 2010] Afshar, K.; Dufresne, P.J.; Pan, L.; Merkx-Jacques, M.; Bede, J.C. Diet-specific salivary gene expression and glucose oxidase activity in Spodoptera exigua (Lepidoptera: Noctuidae) larvae (2010), J. Insect Physiol., 56, 1798-1806.
[Cao 2012] Cao, X.; Li, Y.; Zhang, Z.; Yu, J.; Qian, J.; Liu, S. Catalytic activity and stability of glucose oxidase/horseradish peroxidase co-confined in macroporous silica foam (2012), Analyst, 137, 5785-5791.
[Tang 2012] Tang, Q.; Hu, Y.; Kang, L.; Wang, C.Z. Characterization of glucose-induced glucose oxidase gene and protein expression in Helicoverpa armigera larvae (2012), Arch. Insect Biochem. Physiol., 79, 104-119.
[Ritter 2013] Ritter, D.W.; Roberts, J.R.; McShane, M.J. Glycosylation site-targeted PEGylation of glucose oxidase retains native enzymatic activity (2013), Enzyme Microb. Technol., 52, 279-285.
[Kagan 2013] Kagan, M.; Kivirand, K.; Rinken, T. Modulation of enzyme catalytic properties and biosensor calibration parameters with chlorides: Studies with glucose oxidase (2013), Enzyme Microb. Technol., 53, 278-282.
[Holland 2011] Holland, J.T.; Lau, C.; Brozik, S.; Atanassov, P.; Banta, S. Engineering of glucose oxidase for direct electron transfer via site-specific gold nanoparticle conjugation (2011), J. Am. Chem. Soc., 133, 19262-19265.
[Seehuber 2013] Seehuber, A.; Dahint, R. Conformation and activity of glucose oxidase on homogeneously coated and nanostructured surfaces (2013), J. Phys. Chem. B, 117, 6980-6989.
[Zhang 2011] Zhang, Y.; Rochefort, D. Activity, conformation and thermal stability of laccase and glucose oxidase in poly(ethyleneimine) microcapsules for immobilization in paper (2011), Process Biochem., 46, 993-1000.
[Kalisz 1991] Kalisz, H.M.; Hecht, H.J.; Schomburg, D.; Schmid, R.D. Effects of carbohydrate depletion on the structure, stability and activity of glucose oxidase from Aspergillus niger (1991), Biochim. Biophys. Acta, 1080, 138-142.
[Hendle 1992] Hendle, J.; Hecht, H.J.; Kalisz, H.M.; Schmid, R.D.; Schomburg, D. Crystallization and preliminary X-ray diffraction studies of a deglycosylated glucose oxidase from Penicillium amagasakiense (1992), J. Mol. Biol., 223, 1167-1169.
[Mecheri 2015] Mecheri, B.; De Porcellinis, D.; Campana, P.T.; Rainer, A.; Trombetta, M.; Marletta, A.; Oliveira, O.N.; Licoccia, S. Tuning structural changes in glucose oxidase for enzyme fuel cell applications (2015), ACS Appl. Mater. Interfaces, 7, 28311-28318 .
[Semashko 2013] Semashko, T.; Mikhailova, R.; Ramanaviciene, A.; Ramanavicius, A. Specificity of glucose oxidase from Penicillium funiculosum 46.1 towards some redox mediators (2013), Appl. Biochem. Biotechnol., 171, 1739-1749 .
[Ansari 2016] Ansari, Z.; Karimi, A.; Ebrahimi, S.; Emami, E. Improvement in ligninolytic activity of Phanerochaete chrysosporium cultures by glucose oxidase (2016), Biochem. Eng. J., 105, 332-338 .
[Yu 2014] Yu, J.; Zhang, Y.; Liu, S. Enzymatic reactivity of glucose oxidase confined in nanochannels (2014), Biosens. Bioelectron., 55, 307-312 .
[Halalipour 2017] Halalipour, A.; Duff, M.R.; Howell, E.E.; Reyes-De-Corcuera, J.I. Glucose oxidase stabilization against thermal inactivation using high hydrostatic pressure and hydrophobic modification (2017), Biotechnol. Bioeng., 114, 516-525 .
[Zia 2013] Zia, M.; Riaz, A.; Rasul, S.; Abbas, R. Evaluation of antimicrobial activity of glucose oxidase from Aspergillus niger EBL-A and Penicillium notatum (2013), Braz. Arch. Biol. Technol., 56, 956-961 .
[Suraniti 2013] Suraniti, E.; Courjean, O.; Gounel, S.; Tremey, E.; Mano, N. Uncovering and redesigning a key amino acid of glucose oxidase for improved biotechnological applications (2013), Electroanalysis, 25, 606-611 .
[Balistreri 2016] Balistreri, N.; Gaboriau, D.; Jolivalt, C.; Launay, F. Covalent immobilization of glucose oxidase on mesocellular silica foams Characterization and stability towards temperature and organic solvents (2016), J. Mol. Catal. B, 127, 26-33 .
[Janati-Fard 2016] Janati-Fard, F.; Housaindokht, M.; Monhemi, H. Investigation of structural stability and enzymatic activity of glucose oxidase and its subunits (2016), J. Mol. Catal. B, 134, 16-24 .
[Meng 2014] Meng, Y.; Zhao, M.; Yang, M.; Zhang, Q.; Hao, J.; Meng, Y. Production and characterization of recombinant glucose oxidase from Aspergillus niger expressed in Pichia pastoris (2014), Lett. Appl. Microbiol., 58, 393-400 .
[Kovacevic 2014] Kovacevic, G.; Blazic, M.; Draganic, B.; Ostafe, R.; Gavrovic-Jankulovic, M.; Fischer, R.; Prodanovic, R. Cloning, heterologous expression, purification and characterization of M12 mutant of Aspergillus niger glucose oxidase in yeast Pichia pastoris KM71H (2014), Mol. Biotechnol., 56, 305-311 .
[Sim 2016] Sim, H.J.; Kim, J.H.; Kook, S.H.; Lee, S.Y.; Lee, J.C. Glucose oxidase facilitates osteogenic differentiation and mineralization of embryonic stem cells through the activation of Nrf2 and ERK signal transduction pathways (2016), Mol. Cell. Biochem., 419, 157-163 .
[Marin-Navarro 2015] Marin-Navarro, J.; Roupain, N.; Talens-Perales, D.; Polaina, J. Identification and structural analysis of amino acid substitutions that increase the stability and activity of Aspergillus niger glucose oxidase (2015), PLoS ONE, 10, e0144289 .
[Blazic 2013] Blazic, M.; Kovacevic, G.; Prodanovic, O.; Ostafe, R.; Gavrovic-Jankulovic, M.; Fischer, R.; Prodanovic, R. Yeast surface display for the expression, purification and characterization of wild-type and B11 mutant glucose oxidases (2013), Protein Expr. Purif., 89, 175-180 .
[Todde 2014] Todde, G.; Hovmoeller, S.; Laaksonen, A.; Mocci, F. Glucose oxidase from Penicillium amagasakiense characterization of the transition state of its denaturation from molecular dynamics simulations (2014), Proteins, 82, 2353-2363 .
[Vuong 2016] Vuong, T.V.; Foumani, M.; MacCormick, B.; Kwan, R.; Master, E.R. Direct comparison of gluco-oligosaccharide oxidase variants and glucose oxidase substrate range and H2O2 stability (2016), Sci. Rep., 6, 37356 .
[Sattari 2013] Sattari, Z.; Pourfaizi, H.; Dehghan, G.; Amani, M.; Moosavi-Movahedi, A. Thermal inactivation and conformational lock studies on glucose oxidase (2013), Struct. Chem., 24, 1105-1110 .
[Yuivar 2017] Yuivar, Y.; Barahona, S.; Alcaino, J.; Cifuentes, V.; Baeza, M. Biochemical and thermodynamical characterization of glucose oxidase, invertase, and alkaline phosphatase secreted by antarctic yeasts (2017), Front. Mol. Biosci., 4, 86 .
[Mano 2019] Mano, N. Engineering glucose oxidase for bioelectrochemical applications (2019), Bioelectrochemistry, 128, 218-240 .
[Kriaa 2020a] Kriaa, M.; Boukedi, H.; Ben Rhouma, M.; Ben Nasr, Y.; Tounsi, S.; Mellouli, L.; Kammoun, R. Overproduction of glucose oxidase by Aspergillus tubingensis CTM 507 randomly obtained mutants and study of its insecticidal activity against Ephestia kuehniella (2020), BioMed Res. Int., 2020, 9716581 .
[Ge 2020] Ge, J.; Jiang, X.; Liu, W.; Wang, Y.; Huang, H.; Bai, Y.; Su, X.; Yao, B.; Luo, H. Characterization, stability improvement, and bread baking applications of a novel cold-adapted glucose oxidase from Cladosporium neopsychrotolerans SL16 (2020), Food Chem., 310, 125970 .
[Gau 2018] Gau, E.; Flecken, F.; Ksiazkiewicz, A.; Pich, A. Enzymatic synthesis of temperature-responsive poly(N-vinylcaprolactam) microgels with glucose oxidase (2018), Green Chem., 20, 431-439 .